(25S)-26-Oxocholest-4-en-3-one + 2 Reduced ferredoxin + 2 H+ + Oxygen <=> Delta4-Dafachronic acid + 2 Oxidized ferredoxin + H2O
KEGG reaction R11356

## Equation
(25S)-26-Oxocholest-4-en-3-one + 2 Reduced ferredoxin + 2 H+ + Oxygen <=> Delta4-Dafachronic acid + 2 Oxidized ferredoxin + H2O

## Compounds
  H2O (C00001, H2O)
  Oxygen (C00007, O2)
  H+ (C00080, H)
  Reduced ferredoxin (C00138)
  Oxidized ferredoxin (C00139)
  Delta4-Dafachronic acid (C21076, C27H42O3)
  (25S)-26-Oxocholest-4-en-3-one (C21304, C27H42O2)

## Substrate-product pairs
  Delta4-Dafachronic acid / (25S)-26-Oxocholest-4-en-3-one (RC00242)

## Enzymes
  cholest-4-en-3-one 26-monooxygenase [(25S)-3-oxocholest-4-en-26-oate forming] (EC 1.14.15.29)

## Comment
  the last step of three-step reaction (see R11357, R09859+R11355+R11356)

## Cross-references
  RHEA: 51575
